# succinate dehydrogenase flavoprotein subunit
KEGG ortholog K00239
Symbol: sdhA, frdA
EC: 1.3.5.1

## Reactions catalysed
Quinone + Succinate <=> Hydroquinone + Fumarate (R02164)

## Pathways
Citrate cycle (TCA cycle) (map00020)
Oxidative phosphorylation (map00190)
Butanoate metabolism (map00650)
Carbon fixation pathways in prokaryotes (map00720)
Metabolic pathways (map01100)
Biosynthesis of secondary metabolites (map01110)
Microbial metabolism in diverse environments (map01120)
Carbon metabolism (map01200)
Legionellosis (map05134)

## Modules
Citrate cycle (TCA cycle, Krebs cycle) (M00009)
Citrate cycle, second carbon oxidation, 2-oxoglutarate => oxaloacetate (M00011)
Succinate dehydrogenase, prokaryotes (M00149)
Reductive citrate cycle (Arnon-Buchanan cycle) (M00173)
Dicarboxylate-hydroxybutyrate cycle (M00374)
3-Hydroxypropionate bi-cycle (M00376)
Methylcitrate cycle (M00982)

## Functional classification
Enzymes > 1. Oxidoreductases > 1.3  Acting on the CH-CH group of donors > 1.3.5  With a quinone or related compound as acceptor > 1.3.5.1  succinate dehydrogenase

## Genes in model organisms
Escherichia coli K-12 MG1655: sdhA
Bacillus subtilis subsp. subtilis 168: sdhA
Mycobacterium tuberculosis H37Rv: Rv0248c, sdhA
Pseudomonas aeruginosa PAO1: sdhA
Synechocystis sp. PCC 6803: frdA

## Cross-references
COG: COG1053
GO: 0008177

## References
Heinzen RA et al. Characterization of the succinate dehydrogenase-encoding gene cluster (sdh) from the rickettsia Coxiella burnetii. Gene 155:27-34 (1995) PMID:7698664
